Zanamivir
Homo sapiens, Comparative Toxicogenomics Database, MeSH D053243

Interactions in context:
- Zanamivir inhibits the reaction [Ethanol results in decreased activity of CAT protein] (PMID 39988212)
